# ydfI regulon

Organism: Bacillus subtilis 168
Source: CoryneRegNet 7

Targets (1):
- ydfJ (BSU_05430), putative proton metabolite efflux transporter: site GAAAATTGCCCAAACGTACATGCCCGAATGTACGTTTTT, experimental (DBTBS), PMID 15941986

Regulator gene: BSU_05420, two-component response regulator [YdfH]
